Organism: Leptospira biflexa serovar Patoc (strain Patoc 1 / Ames)

Sub-pathway: 5-aminolevulinate from L-glutamyl-tRNA(Glu)
Step 2 of 2: Glutamate-1-semialdehyde 2,1-aminomutase, gene hemL (LBF_1127), UniProt B0SF64, EC 5.4.3.8
  (S)-4-amino-5-oxopentanoate = 5-aminolevulinate [RHEA:14265]
  Cofactors: pyridoxal 5'-phosphate
  Location: Cytoplasm
  Evidence for the pathway: by sequence model

Pathway: protoporphyrin-IX biosynthesis (porphyrin-containing compound metabolism) in Leptospira biflexa serovar Patoc (strain Patoc 1 / Ames).
